Possible Homo sapiens genes, matched automatically to the figure's text: ARHGAP26, ARHGEF12, MSN, RHOA, NGFR, SHC1, PRKCD, SIAH2, NLRC4, EIF2AK2, STAT3, HDAC3, LIMD1, RARA, WWTR1, LATS1, BRCA1, NCOA1, SETD2, BAP1, ETV4, ARNT

Caption: Pathway in FI sub-network. Genes highlighted in yellow color are the ones enriched in RNA polymerase II transcription pathway (p = 0.002, FDR = 0.01)
Paper: In silico pathway analysis based on chromosomal instability in breast cancer patients. Akeen Kour, et al. BMC Med Genomics. 2020;13:168. PMC7653868, Fig. 3
Pathway figure: Pathway in FI sub-network
